NMT1: pathway-derived functional interactions
Reactome functional interaction network. Organism: Homo sapiens.

NMT1 acts on [catalysis] BID, GNAT1, NOS3.